N-Terminal-Nalpha-acetyl-L-methionyl-[tubulin]
KEGG compound C22491

## Reactions
* Acetyl-CoA + N-Terminal-L-methionyl-[tubulin] <=> N-Terminal-Nalpha-acetyl-L-methionyl-[tubulin] + CoA (R12978, EC 2.3.1.308)
